Equation: cannabigerolate + O2 = cannabidiolate + H2O2
Left side:
- cannabigerolate: CHEBI:66962; formula C22H31O4, charge -1; SMILES CCCCCc1cc(O)c(C/C=C(\C)CCC=C(C)C)c(O)c1C(=O)[O-]
- O2 [dioxygen]: CHEBI:15379; formula O2, charge 0; SMILES O=O
Right side:
- cannabidiolate: CHEBI:67136; formula C22H29O4, charge -1; SMILES C=C(C)[C@@H]1CCC(C)=C[C@H]1c1c(O)cc(CCCCC)c(C(=O)[O-])c1O
- H2O2 [hydrogen peroxide]: CHEBI:16240; formula H2O2, charge 0; SMILES OO
Reaction SMILES (left to right): CCCCCC1=CC(O)=C(C/C=C(\C)CCC=C(C)C)C(O)=C1C(=O)[O-].O=O>>[H][C@@]1(C2=C(O)C=C(CCCCC)C(C(=O)[O-])=C2O)C=C(C)CC[C@H]1C(=C)C.[H]OO[H]
Status: approved, chemically balanced.

Enzymes curated in Swiss-Prot (1 proteins, 1 organisms):
- Cannabis sativa (Hemp) (Marijuana): CBDAS (A6P6V9; physiological direction left-to-right; experimental; PMID:17544411, PMID:8663284)

Literature: PMID:8663284, PMID:17544411

Enzyme classification: EC 1.21.3.8, cannabidiolic acid synthase
Gene Ontology function: GO:0102779 cannabidiolate synthase activity
Cross-references: MetaCyc RXN-7855; KEGG R10160
Rhea entry RHEA:34411.
